MNXR197063: 3-methyl-5-hydroxy-6-(3-carboxy-3-oxopropenyl)-1H-2-pyridon hydratase-aldolase

Reaction: 2,5,6-trihydroxy-3-methylpyridine + 2-oxobut-3-enoic acid = H(+) + 3-methyl-5-hydroxy-6-(3-carboxy-3-oxopropenyl)-1H-2-pyridon + H2O
Mass and charge balanced.
Compounds:
- 2,5,6-trihydroxy-3-methylpyridine (MNXM1369182; metacycM:CPD-984), C6H7NO3, charge 0, SMILES CC1=C(O)N=C(O)C(O)=C1
- 2-oxobut-3-enoic acid (MNXM14335; chebi:74021), C4H4O3, charge 0, SMILES C=CC(=O)C(=O)O
- H(+) (MNXM1; mnx:PROTON), H, charge 1, SMILES [H+]
- 3-methyl-5-hydroxy-6-(3-carboxy-3-oxopropenyl)-1H-2-pyridon (MNXM725942; metacycM:CPD-983), C10H8NO5, charge -1, SMILES CC1=CC(O)=C(/C=C\C(=O)C(=O)[O-])NC1=O
- H2O (WATER; mnx:WATER), H2O, charge 0, SMILES [H]O[H]
EC numbers: 4.2.1

The same reaction in each source database:
- MetaCyc RXN-645 (3-methyl-5-hydroxy-6-(3-carboxy-3-oxopropenyl)-1H-2-pyridon hydratase-aldolase): 3-methyl-5-hydroxy-6-(3-carboxy-3-oxopropenyl)-1H-2-pyridon + H2O => 2,5,6-trihydroxy-3-methylpyridine + 2-oxobut-3-enanoate
